Organism: Drosophila melanogaster (Fruit fly)

Sub-pathway: (S)-dihydroorotate from bicarbonate
Step 1 of 3: Multifunctional protein r, gene r, UniProt P05990, EC 6.3.5.5, 3.5.1.2, 6.3.4.16, 2.1.3.2, 3.5.2.3
  hydrogencarbonate + L-glutamine + 2 ATP + H2O = carbamoyl phosphate + L-glutamate + 2 ADP + phosphate + 2 H(+) [RHEA:18633] PMID:10080891
  L-glutamine + H2O = L-glutamate + NH4(+) [RHEA:15889]
  hydrogencarbonate + NH4(+) + 2 ATP = carbamoyl phosphate + 2 ADP + phosphate + 2 H(+) [RHEA:18029]
  carbamoyl phosphate + L-aspartate = N-carbamoyl-L-aspartate + phosphate + H(+) [RHEA:20013]
  (S)-dihydroorotate + H2O = N-carbamoyl-L-aspartate + H(+) [RHEA:24296]
  Cofactors: Mg(2+), Mn(2+), Zn(2+)
  Location: Cytoplasm
  Function: Multifunctional protein that encodes the first 3 enzymatic activities of the de novo pyrimidine pathway: carbamoylphosphate synthetase (CPSase; EC 6.3.5.5), aspartate transcarbamylase (ATCase; EC 2.1.3.2) and dihydroorotase (DHOase; EC 3.5.2.3). The CPSase-function is accomplished in 2 steps, by a glutamine-dependent amidotransferase activity (GATase) that binds and cleaves glutamine to produce ammonia, followed by an ammonium-dependent carbamoyl phosphate synthetase, which reacts with the ammonia, hydrogencarbonate and ATP to form carbamoyl phosphate. The endogenously produced carbamoyl phosphate is sequestered and channeled to the ATCase active site. ATCase then catalyzes the formation of carbamoyl-L-aspartate from L-aspartate and carbamoyl phosphate. In the last step, DHOase catalyzes the cyclization of carbamoyl aspartate to dihydroorotate.
  Evidence for the pathway: by similarity
Step 2 of 3: Multifunctional protein r, gene r, UniProt P05990, EC 6.3.5.5, 3.5.1.2, 6.3.4.16, 2.1.3.2, 3.5.2.3
  hydrogencarbonate + L-glutamine + 2 ATP + H2O = carbamoyl phosphate + L-glutamate + 2 ADP + phosphate + 2 H(+) [RHEA:18633] PMID:10080891
  L-glutamine + H2O = L-glutamate + NH4(+) [RHEA:15889]
  hydrogencarbonate + NH4(+) + 2 ATP = carbamoyl phosphate + 2 ADP + phosphate + 2 H(+) [RHEA:18029]
  carbamoyl phosphate + L-aspartate = N-carbamoyl-L-aspartate + phosphate + H(+) [RHEA:20013]
  (S)-dihydroorotate + H2O = N-carbamoyl-L-aspartate + H(+) [RHEA:24296]
  Cofactors: Mg(2+), Mn(2+), Zn(2+)
  Location: Cytoplasm
  Evidence for the pathway: by similarity
Step 3 of 3: Multifunctional protein r, gene r, UniProt P05990, EC 6.3.5.5, 3.5.1.2, 6.3.4.16, 2.1.3.2, 3.5.2.3
  hydrogencarbonate + L-glutamine + 2 ATP + H2O = carbamoyl phosphate + L-glutamate + 2 ADP + phosphate + 2 H(+) [RHEA:18633] PMID:10080891
  L-glutamine + H2O = L-glutamate + NH4(+) [RHEA:15889]
  hydrogencarbonate + NH4(+) + 2 ATP = carbamoyl phosphate + 2 ADP + phosphate + 2 H(+) [RHEA:18029]
  carbamoyl phosphate + L-aspartate = N-carbamoyl-L-aspartate + phosphate + H(+) [RHEA:20013]
  (S)-dihydroorotate + H2O = N-carbamoyl-L-aspartate + H(+) [RHEA:24296]
  Cofactors: Mg(2+), Mn(2+), Zn(2+)
  Location: Cytoplasm
  Function: Multifunctional protein that encodes the first 3 enzymatic activities of the de novo pyrimidine pathway: carbamoylphosphate synthetase (CPSase; EC 6.3.5.5), aspartate transcarbamylase (ATCase; EC 2.1.3.2) and dihydroorotase (DHOase; EC 3.5.2.3). The CPSase-function is accomplished in 2 steps, by a glutamine-dependent amidotransferase activity (GATase) that binds and cleaves glutamine to produce ammonia, followed by an ammonium-dependent carbamoyl phosphate synthetase, which reacts with the ammonia, hydrogencarbonate and ATP to form carbamoyl phosphate. The endogenously produced carbamoyl phosphate is sequestered and channeled to the ATCase active site. ATCase then catalyzes the formation of carbamoyl-L-aspartate from L-aspartate and carbamoyl phosphate. In the last step, DHOase catalyzes the cyclization of carbamoyl aspartate to dihydroorotate.
  Evidence for the pathway: by similarity

Sub-pathway: orotate from (S)-dihydroorotate (quinone route)
Step 1 of 1: Dihydroorotate dehydrogenase (quinone), mitochondrial, gene Dhod, UniProt P32748, EC 1.3.5.2
  (S)-dihydroorotate + a quinone = orotate + a quinol [RHEA:30187]
  Cofactors: FMN
  Location: Mitochondrion inner membrane; Single-pass membrane protein
  Function: Catalyzes the conversion of dihydroorotate to orotate with quinone as electron acceptor.

Sub-pathway: UMP from orotate
Step 1 of 2: Uridine 5'-monophosphate synthase, gene r-l, UniProt Q01637, EC 2.4.2.10, 4.1.1.23
  orotidine 5'-phosphate + diphosphate = orotate + 5-phospho-alpha-D-ribose 1-diphosphate [RHEA:10380]
  orotidine 5'-phosphate + H(+) = UMP + CO2 [RHEA:11596]
Step 2 of 2: Uridine 5'-monophosphate synthase, gene r-l, UniProt Q01637, EC 2.4.2.10, 4.1.1.23
  orotidine 5'-phosphate + diphosphate = orotate + 5-phospho-alpha-D-ribose 1-diphosphate [RHEA:10380]
  orotidine 5'-phosphate + H(+) = UMP + CO2 [RHEA:11596]

Pathway: UMP biosynthesis via de novo pathway (pyrimidine metabolism) in Drosophila melanogaster (Fruit fly).
